Target: FHIP1A
Organism: Homo sapiens
Identifier: Q05DH4
Protein name: FHF complex subunit HOOK-interacting protein 1A

Regulation collected from pathway and interaction resources:
1. AR (Androgen receptor) regulates transcription of FHIP1A [HTRIdb; PMID 20610535]
2. Binding partners, no direction known: AKTIP [HINT, IntAct; PMID 32073997, 33961781]

Intercellular roles and location: intracellular